Organism: Caulobacter sp. K31
Source: RegPrecise 3
Regulator type: Transcription factor
Regulation mode: repressor
Size: 2 genes in 1 operons
Method: comparative genomics reconstruction; positions are relative to the first gene's start codon

Regulated operons:
Operon groS-groL
  Site: TTGGCACTCGATGGGAGCGACTGCTAA at -88 (score 7.4)
  groS (Caul_4151): Heat shock protein 60 family co-chaperone GroES
  groL (Caul_4150): Heat shock protein 60 family chaperone GroEL

Regulon: HrcA regulon
Biological process: Heat shock response
Effector: Heat shock
Regulator family: HrcA
Regulator locus tag: Caul_0166
Regulog: HrcA - Caulobacterales
